MRPS11: innate immunity interactions
Curated in InnateDB. Organism: Homo sapiens.

- Phosphorylation of MRPS11 by SRPK1 (phosphorylation reaction; SRPK1 as enzyme, MRPS11 as enzyme target). protein kinase assay, PMID 23602568
- ZNF707 interacts with MRPS11 (physical association). anti tag coimmunoprecipitation, epithelial cell, embryonic kidney cell line, PMID 26186194